Oleic Acid
organism not stated, Comparative Toxicogenomics Database, MeSH D019301

Oleic Acid results in decreased susceptibility to protein:
- INS (PMID 23348005)

Interactions in context:
- Oleic Acid inhibits the reaction [INS protein results in increased uptake of Glucose] (PMID 23348005)
- Quercetin inhibits the reaction [Oleic Acid inhibits the reaction [INS protein results in increased uptake of Glucose]] (PMID 23348005)
- Quercetin inhibits the reaction [Oleic Acid results in decreased susceptibility to INS protein] (PMID 23348005)
- Silymarin inhibits the reaction [Oleic Acid inhibits the reaction [INS protein results in increased uptake of Glucose]] (PMID 23348005)
- Silymarin inhibits the reaction [Oleic Acid results in decreased susceptibility to INS protein] (PMID 23348005)
- Vitamin E inhibits the reaction [Oleic Acid inhibits the reaction [INS protein results in increased uptake of Glucose]] (PMID 23348005)
- Vitamin E inhibits the reaction [Oleic Acid results in decreased susceptibility to INS protein] (PMID 23348005)
- Oleic Acid inhibits the reaction [[Ascorbic Acid co-treated with Copper analog co-treated with Calcium analog] results in decreased activity of PON1] (PMID 12934671)
- SCD1 protein results in increased chemical synthesis of Oleic Acid (PMID 15066988)
- Oleic Acid affects the reaction [8-anilino-1-naphthalenesulfonic acid binds to TTR protein] (PMID 22859314)
